Hepatoprotective Effects of Allicin on Carbon Tetrachloride-Induced Acute Liver Injury in Mice by Inhibiting Oxidative Stress, Inflammation, and Apoptosis
Potential Hepatoprotective Effects of Allicin on Carbon Tetrachloride-Induced Acute Liver Injury in Mice by Inhibiting Oxidative Stress, Inflammation, and Apoptosis. Qianmei Gong, et al. Toxics. 2024 May;12(5). PMC11126064, F8

Schematic diagram showing that allicin administration suppressed CCl4-mediated hepatotoxicity through activation of the Nrf2 signaling pathway and downstream antioxidant genes that attenuate oxidative insult and inflammatory and apoptotic responses

Text mining of the figure suggests these Homo sapiens genes: CAT, BAX, NQO1, TNF
